# FOXO1 (forkhead box O1)

Organism: Homo sapiens
Source: TRRUST v2
Content: regulatory links found by sentence-based text mining and checked by hand

Activated targets (6):
- ADIPOR1 (adiponectin receptor 1): PMID 20125105
- CDKN1B (cyclin dependent kinase inhibitor 1B): PMID 21418583
- CXCR4 (C-X-C motif chemokine receptor 4): PMID 20068066
- FABP4 (fatty acid binding protein 4): PMID 20102700
- IL6 (interleukin 6): PMID 21185807
- TNFSF10 (TNF superfamily member 10): PMID 23630076

Repressed targets (4):
- EGR1 (early growth response 1): PMID 22865884
- TXNIP (thioredoxin interacting protein): PMID 23803610
- AR (androgen receptor): PMID 19074551
- FSHB (follicle stimulating hormone subunit beta): PMID 24065703

Targets reported both ways (1):
- IGFBP1 (insulin like growth factor binding protein 1): PMID 15200677, 15987820, 21401636, 23603247

Targets, direction not stated (13):
- ANGPT2 (angiopoietin 2): PMID 20213583
- EDN1 (endothelin 1): PMID 19887561
- HYOU1 (hypoxia up-regulated 1): PMID 21296878
- IRS2 (insulin receptor substrate 2): PMID 20685959
- KLF2 (KLF transcription factor 2): PMID 23002242
- LHB (luteinizing hormone subunit beta): PMID 22865884
- NEUROG3 (neurogenin 3): PMID 20033803
- NKX6-1 (NK6 homeobox 1): PMID 20033803
- NLK (nemo like kinase): PMID 23144700
- PDGFA (platelet derived growth factor subunit A): PMID 19244250
- PDGFB (platelet derived growth factor subunit B): PMID 19244250
- PRL (prolactin): PMID 21401636
- RAG1 (recombination activating 1): PMID 21655267
